TXNDC2: pathway-derived functional interactions
Reactome functional interaction network. Organism: Homo sapiens.

TXNDC2 is acted on by [expression control] GATA2.